Operon: htrG-cca
Species: Escherichia coli K-12 MG1655
Database: RegulonDB 14.5
Location: 3201207-3203129, forward strand
Promoter sequences: the transcription start is the capital letter

Genes in order:
1. ygiM (b3055): putative signal transduction protein (SH3 domain)
2. cca (b3056): fused CCA tRNA nucleotidyltransferase/phosphohydrolase

Transcription units:
- ygiM, cca, from promoter ygiMp2 (sigma24), start -165 from ygiM, sequence ttatgtcacataagtgacgatgaacggcgaacttaatgcgatcttttttgtcagtagataGtattttgcgccaaattgcca. Weak evidence, PMID 16336047.
- ygiM, from promoter ygiMp1 (sigma24), start -103 from ygiM, sequence attttgcgccaaattgccatgcaacgggcaatttgacgggcgtaaaagtttgaagcagtgGcaagacctgacacagaggat. Unrated evidence, PMID 31964733.
